Regulon: IscR regulon
Organism: Polaromonas sp. JS666
Source: RegPrecise 3
Regulator type: Transcription factor
Regulation mode: activator (repressor)
Size: 7 genes in 1 operons
Method: comparative genomics reconstruction; positions are relative to the first gene's start codon
Biological process: Iron-sulfur cluster biogenesis
Effector: Iron-sulfur cluster redox state
Regulator family: Rrf2
Regulator locus tag: Bpro_2177
Regulog: IscR - Comamonadaceae

Regulated operons:
- iscR-iscS-iscU-iscA-hscB-hscA-fdx. Site: ATACTTGACGAAAACAGTCAGGAAC at -154 (score 6.3). Genes: iscR (Bpro_2177): Iron-sulfur cluster regulator IscR; iscS (Bpro_2178): Cysteine desulfurase (EC 2.8.1.7), IscS subfamily; iscU (Bpro_2179): Iron-sulfur cluster assembly scaffold protein IscU; iscA (Bpro_2180): Iron binding protein IscA for iron-sulfur cluster assembly; hscB (Bpro_2181): Chaperone protein HscB; hscA (Bpro_2182): Chaperone protein HscA; fdx (Bpro_2183): ferredoxin, 2Fe-2S type, ISC system.
